MNXR176304: maltodextrinase

Reaction: alpha-D-glucose + D-maltose = a maltodextrin + H2O
Not balanced or not checked.
Compounds:
- alpha-D-glucose (MNXM1105027; chebi:17925), C6H12O6, charge 0, SMILES OC[C@H]1O[C@H](O)[C@H](O)[C@@H](O)[C@@H]1O
- D-maltose (MNXM1106000; chebi:17306), C12H22O11, charge 0, SMILES OC[C@H]1O[C@H](O[C@H]2[C@H](O)[C@@H](O)C(O)O[C@@H]2CO)[C@H](O)[C@@H](O)[C@@H]1O
- a maltodextrin (MNXM727738; metacycM:Maltodextrins), C18H31O16*, charge 0, SMILES [*]O[C@H]1[C@H](O)[C@@H](O)[C@@H](O[C@H]2[C@H](O)[C@@H](O)[C@@H](O[C@H]3[C@H](O)[C@@H](O)C(O)O[C@@H]3CO)O[C@@H]2CO)O[C@@H]1CO
- H2O (WATER; mnx:WATER), H2O, charge 0, SMILES [H]O[H]
EC numbers: 3.2.1.-

The same reaction in each source database:
- ModelSEED rxn22513 (maltodextrinase; RXN-12188.c): H2O + H+ + Maltodextrins = Maltose + alpha-D-Glucose
